# CDH18
Organism: Homo sapiens
Protein name: Cadherin-18

Receptors in cell-cell communication lists:
- CDH9 (Cadherin-9): listed by NicheNet v1; predicted